Candidate Homo sapiens genes, from OCR of the figure and alias matching: EGR1, FIS1, MIR379, FTO, EDEM3, RAB3B, ROCK2, STAT3, NOX4, MTOR, ACR, LIN28A, MALAT1

Caption: Graphical summary of the mechanisms of action of miRNAs and lncRNAs in DKD. NcRNAs with beneficial effects are colored in green, while those related to disease progression that could serve as therapeutic targets are colored in red. (A) MiR-23a-3p has been found to inhibit renal fibrosis by its effect on the TGF-β/Smad-dependent signaling pathway. (B) LncMGC and miR-378 have been associated with renal fibrosis, and the latter inhibits processes like adaptive mitophagy. (C) MiR-122-5p has been shown to lower levels of markers associated with tubular injury, possibly through inhibition of FIH-1. (D) ENSG00000254693, along with HuR, can lead to podocyte injury. (E) MiR-93-5p inhibits ROCK2, leading to fibrosis, but it is sponged by KCNQ1OT1. (F) ESNT00000436340 causes podocyte injury same through inhibition of RAB3B. (G) MALAT1 sponges miR-2355-3p, which inhibits the STST3/NF-κB axis, thus reducing fibrosis. (H) MALAT1 also leads to oxidative damage through activation of the Nox4/AMPK/mTOR signaling pathway
Paper: Exploring the Therapeutic Significance of microRNAs and lncRNAs in Kidney Diseases. Luis Alberto Bravo-Vázquez, et al. Genes (Basel). 2024 Jan;15(1). PMC10815231, F4
Pathway figure: Graphical summary of the mechanisms of action of miRNAs and lncRNAs in DKD
